PLCB1: pathway-derived functional interactions
Reactome functional interaction network. Organism: Homo sapiens.

- PLCB1 acts on [activation] MAPK14.
- PLCB1 acts on and is acted on by [activation, catalysis, same complex, shared input] GNA11, GNA14, GNA15, GNAQ.
- PLCB1 acts on and is acted on by [catalysis, shared input] PLCB2, PLCB3, PLCB4.
- PLCB1 is acted on by [activation, same complex, shared input] GNB1, GNG2.
- PLCB1 is acted on by [catalysis, same complex, shared input] GRIK3.
- PLCB1 is functionally linked, without direction, to [same complex, shared input] EDN1, EDNRA, EDNRB.